Organism: Prochlorococcus marinus (strain MIT 9312)

Sub-pathway: 1-deoxy-D-xylulose 5-phosphate from D-glyceraldehyde 3-phosphate and pyruvate
Step 1 of 1: 1-deoxy-D-xylulose-5-phosphate synthase, gene dxs (PMT9312_0893), UniProt Q31AZ2, EC 2.2.1.7
  D-glyceraldehyde 3-phosphate + pyruvate + H(+) = 1-deoxy-D-xylulose 5-phosphate + CO2 [RHEA:12605]
  Cofactors: Mg(2+), thiamine diphosphate
  Function: Catalyzes the acyloin condensation reaction between C atoms 2 and 3 of pyruvate and glyceraldehyde 3-phosphate to yield 1-deoxy-D-xylulose-5-phosphate (DXP).
  Evidence for the pathway: by sequence model

Pathway: 1-deoxy-D-xylulose 5-phosphate biosynthesis (metabolic intermediate biosynthesis) in Prochlorococcus marinus (strain MIT 9312).
